Curated chemical-gene interactions, Comparative Toxicogenomics Database (part 2 of 2)
Organism: Rattus norvegicus

- puerarin inhibits the reaction [the compound results in increased apoptotic process], in Kidney Tubules, Proximal, Cells, Cultured (PMID 27717697)
- pyrazolanthrone inhibits the reaction [the compound results in increased apoptotic process], in Cerebral Cortex, Neurons, Cells, Cultured (PMID 25043952)
- pyrazolanthrone inhibits the reaction [the compound results in increased apoptotic process], in PC12 Cells (PMID 24577723)
- pyrazolanthrone inhibits the reaction [the compound results in increased apoptotic process], in Kidney, Epithelial Cells, Cell Line (PMID 29870746)
- Quercetin inhibits the reaction [the compound results in increased apoptotic process], in Kidney Tubules, Proximal, Cells, Cultured (PMID 23534466)
- SB 203580 inhibits the reaction [the compound results in increased apoptotic process], in Kidney, Epithelial Cells, Cell Line (PMID 29870746)
- Sirolimus inhibits the reaction [the compound results in increased apoptotic process], in Kidney, Epithelial Cells, Cell Line (PMID 29870746)
- U 0126 inhibits the reaction [the compound results in increased apoptotic process], in Cerebral Cortex, Neurons, Cells, Cultured (PMID 25043952)
- U 0126 inhibits the reaction [the compound results in increased apoptotic process], in PC12 Cells (PMID 24577723)
- U 0126 promotes the reaction [the compound results in increased apoptotic process], in Kidney, Epithelial Cells, Cell Line (PMID 29870746)
- Bongkrekic Acid inhibits the reaction [the compound results in decreased ATP biosynthetic process], in Kidney Tubules, Proximal, Cells, Cultured (PMID 27717697)
- the compound results in decreased ATP biosynthetic process, in Kidney Tubules, Proximal, Cells, Cultured (PMID 27717697)
- puerarin inhibits the reaction [the compound results in decreased ATP biosynthetic process], in Kidney Tubules, Proximal, Cells, Cultured (PMID 27717697)
- [the compound results in increased abundance of Cadmium] which affects ATP metabolic process, in Testis (PMID 33404196)
- [[the compound results in increased abundance of Cadmium] which affects ATP metabolic process] which results in decreased abundance of Adenosine Triphosphate, in Testis (PMID 33404196)
- puerarin inhibits the reaction [[[the compound results in increased abundance of Cadmium] which affects ATP metabolic process] which results in decreased abundance of Adenosine Triphosphate], in Testis (PMID 33404196)
- the compound results in increased autophagosome assembly, in Kidney, Epithelial Cells, Cell Line (PMID 29870746)
- the compound results in increased autophagosome assembly, in Kidney Tubules, Proximal, Cells, Cultured (PMID 29870746)
- 1,2-bis(2-aminophenoxy)ethane N,N,N',N'-tetraacetic acid acetoxymethyl ester inhibits the reaction [the compound results in decreased autophagosome maturation], in Kidney Tubules, Proximal, Cells, Cultured (PMID 28347754)
- 2-aminoethoxydiphenyl borate inhibits the reaction [the compound results in decreased autophagosome maturation], in Kidney Tubules, Proximal, Cells, Cultured (PMID 28347754)
- the compound results in decreased autophagosome maturation, in Kidney Tubules, Proximal, Cells, Cultured (PMID 28347754)
- Thapsigargin promotes the reaction [the compound results in decreased autophagosome maturation], in Kidney Tubules, Proximal, Cells, Cultured (PMID 28347754)
- 1,2-bis(2-aminophenoxy)ethane N,N,N',N'-tetraacetic acid acetoxymethyl ester inhibits the reaction [the compound affects calcium ion homeostasis], in Kidney Tubules, Proximal, Cells, Cultured (PMID 28347754)
- 2-aminoethoxydiphenylborane inhibits the reaction [the compound affects calcium ion homeostasis], in Skull, Osteoblasts, Cells, Cultured (PMID 29883672)
- 2-aminoethoxydiphenyl borate inhibits the reaction [the compound affects calcium ion homeostasis], in Kidney Tubules, Proximal, Cells, Cultured (PMID 28347754)
- the compound affects calcium ion homeostasis, in Kidney Tubules, Proximal, Cells, Cultured (PMID 28347754)
- the compound affects calcium ion homeostasis, in Skull, Osteoblasts, Cells, Cultured (PMID 29883672)
- Egtazic Acid inhibits the reaction [the compound affects calcium ion homeostasis], in Skull, Osteoblasts, Cells, Cultured (PMID 29883672)
- Thapsigargin promotes the reaction [the compound affects calcium ion homeostasis], in Kidney Tubules, Proximal, Cells, Cultured (PMID 28347754)
- 2-aminoethoxydiphenylborane inhibits the reaction [the compound results in decreased cell population proliferation], in Skull, Osteoblasts, Cells, Cultured (PMID 29883672)
- the compound results in decreased cell population proliferation, in Cerebral Cortex, Neurons, Cells, Cultured (PMID 25043952)
- the compound results in decreased cell population proliferation, in PC12 Cells (PMID 24577723)
- the compound results in decreased cell population proliferation, in Kidney Tubules, Proximal, Cells, Cultured (PMID 23534466)
- the compound results in decreased cell population proliferation, in Skull, Osteoblasts, Cells, Cultured (PMID 29883672)
- pyrazolanthrone inhibits the reaction [the compound results in decreased cell population proliferation], in Cerebral Cortex, Neurons, Cells, Cultured (PMID 25043952)
- pyrazolanthrone inhibits the reaction [the compound results in decreased cell population proliferation], in PC12 Cells (PMID 24577723)
- Quercetin inhibits the reaction [the compound results in decreased cell population proliferation], in Kidney Tubules, Proximal, Cells, Cultured (PMID 23534466)
- U 0126 inhibits the reaction [the compound results in decreased cell population proliferation], in Cerebral Cortex, Neurons, Cells, Cultured (PMID 25043952)
- U 0126 inhibits the reaction [the compound results in decreased cell population proliferation], in PC12 Cells (PMID 24577723)
- the compound results in decreased cell redox homeostasis, in Leg, Bone and Bones (PMID 34897960)
- [the compound results in decreased cell redox homeostasis] which results in decreased abundance of Antioxidants, in Leg, Bone and Bones (PMID 34897960)
- puerarin inhibits the reaction [the compound results in decreased cell redox homeostasis], in Leg, Bone and Bones (PMID 34897960)
- puerarin inhibits the reaction [[the compound results in decreased cell redox homeostasis] which results in decreased abundance of Antioxidants], in Leg, Bone and Bones (PMID 34897960)
- the compound results in decreased glutathione biosynthetic process, in Kidney Tubules, Proximal, Cells, Cultured (PMID 23534466)
- Quercetin inhibits the reaction [the compound results in decreased glutathione biosynthetic process], in Kidney Tubules, Proximal, Cells, Cultured (PMID 23534466)
- the compound results in decreased glutathione peroxidase activity, in Kidney Tubules, Proximal, Cells, Cultured (PMID 23534466)
- Quercetin inhibits the reaction [the compound results in decreased glutathione peroxidase activity], in Kidney Tubules, Proximal, Cells, Cultured (PMID 23534466)
- [the compound results in increased abundance of Cadmium] which affects lactate metabolic process, in Testis (PMID 33404196)
- [[the compound results in increased abundance of Cadmium] which affects lactate metabolic process] which results in decreased abundance of Lactic Acid, in Testis (PMID 33404196)
- puerarin inhibits the reaction [[[the compound results in increased abundance of Cadmium] which affects lactate metabolic process] which results in decreased abundance of Lactic Acid], in Testis (PMID 33404196)
- [the compound results in increased abundance of Cadmium] which affects lipid catabolic process, in Testis (PMID 33404196)
- [[the compound results in increased abundance of Cadmium] which affects lipid catabolic process] which results in increased abundance of Malondialdehyde, in Testis (PMID 33404196)
- the compound results in increased lipid catabolic process, in Kidney Tubules, Proximal, Cells, Cultured (PMID 23534466, 27717697)
- puerarin inhibits the reaction [[[the compound results in increased abundance of Cadmium] which affects lipid catabolic process] which results in increased abundance of Malondialdehyde], in Testis (PMID 33404196)
- puerarin inhibits the reaction [the compound results in increased lipid catabolic process], in Kidney Tubules, Proximal, Cells, Cultured (PMID 27717697)
- Quercetin inhibits the reaction [the compound results in increased lipid catabolic process], in Kidney Tubules, Proximal, Cells, Cultured (PMID 23534466)
- the compound results in increased lipid oxidation, in Leg, Bone and Bones (PMID 34897960)
- the compound results in increased lipid oxidation, in Heart, Aorta (PMID 38294748)
- [the compound results in increased lipid oxidation] which results in increased abundance of Malondialdehyde, in Leg, Bone and Bones (PMID 34897960)
- puerarin inhibits the reaction [the compound results in increased lipid oxidation], in Leg, Bone and Bones (PMID 34897960)
- puerarin inhibits the reaction [[the compound results in increased lipid oxidation] which results in increased abundance of Malondialdehyde], in Leg, Bone and Bones (PMID 34897960)
- the compound results in decreased microtubule cytoskeleton organization, in Kidney Tubules, Proximal, Cells, Cultured (PMID 29870746)
- the compound results in decreased mitochondrion organization, in Kidney Tubules, Proximal, Cells, Cultured (PMID 27717697)
- puerarin inhibits the reaction [the compound results in decreased mitochondrion organization], in Kidney Tubules, Proximal, Cells, Cultured (PMID 27717697)
- the compound results in increased negative regulation of glutathione peroxidase activity, in Leg, Bone and Bones (PMID 34897960)
- puerarin inhibits the reaction [the compound results in increased negative regulation of glutathione peroxidase activity], in Leg, Bone and Bones (PMID 34897960)
- the compound results in increased negative regulation of mitochondrion organization, in Cerebral Cortex (PMID 30605698)
- Thioctic Acid inhibits the reaction [the compound results in increased negative regulation of mitochondrion organization], in Cerebral Cortex (PMID 30605698)
- the compound results in increased negative regulation of mitotic cell cycle, in Kidney, Epithelial Cells, Cell Line (PMID 29870746)
- the compound results in increased negative regulation of organ growth, in Brain (PMID 30605698)
- the compound results in increased negative regulation of protein serine/threonine kinase activity, in Leg, Bone and Bones (PMID 34897960)
- the compound results in increased negative regulation of superoxide dismutase activity, in Leg, Bone and Bones (PMID 34897960)
- puerarin inhibits the reaction [the compound results in increased negative regulation of superoxide dismutase activity], in Leg, Bone and Bones (PMID 34897960)
- the compound results in increased positive regulation of endoplasmic reticulum stress-induced eIF2 alpha dephosphorylation, in Cerebral Cortex, Neurons, Cells, Cultured (PMID 30605698)
- the compound results in increased positive regulation of endoplasmic reticulum stress-induced eIF2 alpha dephosphorylation, in Cerebral Cortex (PMID 30605698)
- salubrinal inhibits the reaction [the compound results in increased positive regulation of endoplasmic reticulum stress-induced eIF2 alpha dephosphorylation], in Cerebral Cortex, Neurons, Cells, Cultured (PMID 30605698)
- Thioctic Acid inhibits the reaction [the compound results in increased positive regulation of endoplasmic reticulum stress-induced eIF2 alpha dephosphorylation], in Cerebral Cortex, Neurons, Cells, Cultured (PMID 30605698)
- Thioctic Acid inhibits the reaction [the compound results in increased positive regulation of endoplasmic reticulum stress-induced eIF2 alpha dephosphorylation], in Cerebral Cortex (PMID 30605698)
- the compound results in increased positive regulation of endoplasmic reticulum stress-induced intrinsic apoptotic signaling pathway, in Cerebral Cortex, Neurons, Cells, Cultured (PMID 30605698)
- the compound results in increased positive regulation of endoplasmic reticulum stress-induced intrinsic apoptotic signaling pathway, in Cerebral Cortex (PMID 30605698)
- salubrinal inhibits the reaction [the compound results in increased positive regulation of endoplasmic reticulum stress-induced intrinsic apoptotic signaling pathway], in Cerebral Cortex, Neurons, Cells, Cultured (PMID 30605698)
- Thioctic Acid inhibits the reaction [the compound results in increased positive regulation of endoplasmic reticulum stress-induced intrinsic apoptotic signaling pathway], in Cerebral Cortex, Neurons, Cells, Cultured (PMID 30605698)
- Thioctic Acid inhibits the reaction [the compound results in increased positive regulation of endoplasmic reticulum stress-induced intrinsic apoptotic signaling pathway], in Cerebral Cortex (PMID 30605698)
- the compound results in decreased positive regulation of multicellular organism growth, in Body Regions (PMID 21360559)
- the compound results in increased positive regulation of neuron apoptotic process, in Cerebral Cortex, Neurons, Cells, Cultured (PMID 30605698)
- Caspase Inhibitors inhibits the reaction [the compound results in increased positive regulation of neuron apoptotic process], in Cerebral Cortex, Neurons, Cells, Cultured (PMID 30605698)
- salubrinal inhibits the reaction [the compound results in increased positive regulation of neuron apoptotic process], in Cerebral Cortex, Neurons, Cells, Cultured (PMID 30605698)
- Thioctic Acid inhibits the reaction [the compound results in increased positive regulation of neuron apoptotic process], in Cerebral Cortex, Neurons, Cells, Cultured (PMID 30605698)
- the compound results in increased positive regulation of protein import into nucleus, in Kidney Tubules, Proximal, Cells, Cultured (PMID 29140578)
- [the compound results in increased positive regulation of protein import into nucleus] which affects the localization of NFE2L2 protein, in Kidney Tubules, Proximal, Cells, Cultured (PMID 29140578)
- Trehalose inhibits the reaction [the compound results in increased positive regulation of protein import into nucleus], in Kidney Tubules, Proximal, Cells, Cultured (PMID 29140578)
- Trehalose inhibits the reaction [[the compound results in increased positive regulation of protein import into nucleus] which affects the localization of NFE2L2 protein], in Kidney Tubules, Proximal, Cells, Cultured (PMID 29140578)
- Acetylcysteine inhibits the reaction [the compound results in increased positive regulation of pyroptosis], in Kidney, Cell Line (PMID 36347317)
- the compound results in increased positive regulation of pyroptosis, in Kidney, Cell Line (PMID 36347317)
- Acetylcysteine inhibits the reaction [the compound results in increased positive regulation of reactive oxygen species biosynthetic process], in Kidney, Cell Line (PMID 36347317)
- the compound results in increased positive regulation of reactive oxygen species biosynthetic process, in Kidney, Cell Line (PMID 36347317)
- the compound results in increased positive regulation of reactive oxygen species biosynthetic process, in Heart, Aorta (PMID 38294748)
- the compound results in increased positive regulation of response to endoplasmic reticulum stress, in Cerebral Cortex, Neurons, Cells, Cultured (PMID 30605698)
- the compound results in increased positive regulation of response to endoplasmic reticulum stress, in Cerebral Cortex (PMID 30605698)
- salubrinal inhibits the reaction [the compound results in increased positive regulation of response to endoplasmic reticulum stress], in Cerebral Cortex, Neurons, Cells, Cultured (PMID 30605698)
- Thioctic Acid inhibits the reaction [the compound results in increased positive regulation of response to endoplasmic reticulum stress], in Cerebral Cortex, Neurons, Cells, Cultured (PMID 30605698)
- Thioctic Acid inhibits the reaction [the compound results in increased positive regulation of response to endoplasmic reticulum stress], in Cerebral Cortex (PMID 30605698)
- the compound results in increased positive regulation of superoxide dismutase activity, in Heart, Aorta (PMID 38294748)
- the compound results in increased positive regulation of transcription from RNA polymerase II promoter in response to oxidative stress, in Kidney Tubules, Proximal, Cells, Cultured (PMID 29140578)
- Trehalose inhibits the reaction [the compound results in increased positive regulation of transcription from RNA polymerase II promoter in response to oxidative stress], in Kidney Tubules, Proximal, Cells, Cultured (PMID 29140578)
- [the compound results in increased abundance of Cadmium] which affects pyruvate metabolic process, in Testis (PMID 33404196)
- [[the compound results in increased abundance of Cadmium] which affects pyruvate metabolic process] which results in decreased abundance of Pyruvic Acid, in Testis (PMID 33404196)
- puerarin inhibits the reaction [[[the compound results in increased abundance of Cadmium] which affects pyruvate metabolic process] which results in decreased abundance of Pyruvic Acid], in Testis (PMID 33404196)
- 1,2-bis(2-aminophenoxy)ethane N,N,N',N'-tetraacetic acid acetoxymethyl ester inhibits the reaction [the compound results in increased reactive oxygen species biosynthetic process], in Kidney Tubules, Proximal, Cells, Cultured (PMID 28347754)
- 2-aminoethyl diphenylborinate inhibits the reaction [the compound results in increased reactive oxygen species biosynthetic process], in Kidney Tubules, Proximal, Cells, Cultured (PMID 28347754)
- the compound results in increased reactive oxygen species biosynthetic process, in Kidney Tubules, Proximal, Cells, Cultured (PMID 27717697, 28347754)
- puerarin inhibits the reaction [the compound results in increased reactive oxygen species biosynthetic process], in Kidney Tubules, Proximal, Cells, Cultured (PMID 27717697)
- Thapsigargin promotes the reaction [the compound results in increased reactive oxygen species biosynthetic process], in Kidney Tubules, Proximal, Cells, Cultured (PMID 28347754)
- the compound results in increased reactive oxygen species metabolic process, in Kidney Tubules, Proximal, Cells, Cultured (PMID 23534466)
- the compound affects regulation of mitochondrial membrane potential, in Kidney Tubules, Proximal, Cells, Cultured (PMID 23534466, 27717697)
- puerarin inhibits the reaction [the compound affects regulation of mitochondrial membrane potential], in Kidney Tubules, Proximal, Cells, Cultured (PMID 27717697)
- Quercetin inhibits the reaction [the compound affects regulation of mitochondrial membrane potential], in Kidney Tubules, Proximal, Cells, Cultured (PMID 23534466)
- the compound results in increased release of cytochrome c from mitochondria, in Cerebral Cortex, Neurons, Cells, Cultured (PMID 25043952)
- the compound results in increased release of cytochrome c from mitochondria, in PC12 Cells (PMID 24577723)
- the compound results in increased release of cytochrome c from mitochondria, in Kidney Tubules, Proximal, Cells, Cultured (PMID 27717697)
- pyrazolanthrone inhibits the reaction [the compound results in increased release of cytochrome c from mitochondria], in Cerebral Cortex, Neurons, Cells, Cultured (PMID 25043952)
- pyrazolanthrone inhibits the reaction [the compound results in increased release of cytochrome c from mitochondria], in PC12 Cells (PMID 24577723)
- U 0126 inhibits the reaction [the compound results in increased release of cytochrome c from mitochondria], in Cerebral Cortex, Neurons, Cells, Cultured (PMID 25043952)
- U 0126 inhibits the reaction [the compound results in increased release of cytochrome c from mitochondria], in PC12 Cells (PMID 24577723)
- the compound results in decreased superoxide dismutase activity, in Kidney Tubules, Proximal, Cells, Cultured (PMID 23534466)
- [the compound results in increased abundance of Cadmium] which results in decreased superoxide dismutase activity, in Testis (PMID 33404196)
- puerarin inhibits the reaction [[the compound results in increased abundance of Cadmium] which results in decreased superoxide dismutase activity], in Testis (PMID 33404196)
- [the compound results in increased abundance of Cadmium] which affects testosterone biosynthetic process, in Serum (PMID 33404196)
- [[the compound results in increased abundance of Cadmium] which affects testosterone biosynthetic process] which results in decreased abundance of Testosterone, in Serum (PMID 33404196)
- puerarin inhibits the reaction [[[the compound results in increased abundance of Cadmium] which affects testosterone biosynthetic process] which results in decreased abundance of Testosterone], in Serum (PMID 33404196)
- the compound results in decreased wound healing, spreading of cells, in Kidney, Epithelial Cells, Cell Line (PMID 29870746)
- the compound results in decreased zinc ion homeostasis, in Liver (PMID 21360559)
- [the compound results in decreased zinc ion homeostasis] which results in increased abundance of Zinc, in Liver (PMID 21360559)

Compound: cadmium acetate (MeSH C028031)
